ADCY10 (Homo sapiens): relations recorded in PathBank
Pathway Commons derived these pairs by rule from the database's reactions. Any PMIDs belong to those reactions, and may not test the pair.

ADCY10 catalyses a step that follows the step catalysed by NAGK; NME6 [PMID 1427768, 7860067, 7959689, 8076676, 10481931, 11299302 and 7 more]; NT5C.
ADCY10 catalyses a step that precedes the step catalysed by PDE4D [PMID 1427768, 1677768, 2001286, 2114169, 3104109, 6328915 and 60 more].